A biochemical reaction

Equation:
alpha-Linolenoyl-[glycerolipid] + 2 Ferrocytochrome b5 + Oxygen + 2 H+ <=> Stearidonoyl-[glycerolipid] + 2 Ferricytochrome b5 + 2 H2O

Compounds:
* H2O (C00001, H2O)
* Oxygen (C00007, O2)
* H+ (C00080, H)
* Ferricytochrome b5 (C00996)
* Ferrocytochrome b5 (C00999)
* alpha-Linolenoyl-[glycerolipid] (C21531, C18H29OR)
* Stearidonoyl-[glycerolipid] (C22564, C18H27OR)

Substrate-product pairs:
* alpha-Linolenoyl-[glycerolipid] / Stearidonoyl-[glycerolipid] (RC00917)

Name of this reaction: alpha-linolenoyl-[glycerolipid],ferrocytochrome b5:oxygen oxidoreductase (6,7-cis-dehydrogenating)
KEGG reaction R13058

Enzymes:
* acyl-lipid (9-3)-desaturase (EC 1.14.19.47)

Orthologs:
* acyl-lipid Delta6-acetylenase / acyl-lipid (9-3)-desaturase (ACET6, DES6, K21737)
